Immune Oncology Model (SBML model, repository popellab/SPQSP_PDAC) (part 2 of 5)

42. Reaction_42: nCD8 [V_P] => (nothing)
   rate = mwf072a52f_2dc7_4bd7_9159_e64aa9c952bf * mwab44f31c_9b27_46e5_b7ac_cd565f3cb62f
   Naive T cell death in the peripheral compartment
43. Reaction_43: nCD8 [V_C] => (nothing)
   rate = mwf072a52f_2dc7_4bd7_9159_e64aa9c952bf * mw35d3736e_83c0_43e7_80a2_bde4c5b4e7f5
   Naive T cell death in the central compartment
44. Reaction_44: nCD8 [V_LN] => (nothing)
   rate = mwf072a52f_2dc7_4bd7_9159_e64aa9c952bf * mw144bc0da_6841_448f_9237_299a89830988
   Naive T cell death in the TDLN compartment
45. Reaction_45: nCD8 [V_C] => nCD8 [V_P]
   rate = mwd77e91e0_73a0_4fdd_8c8e_b40955ec0870 * mw35d3736e_83c0_43e7_80a2_bde4c5b4e7f5
   Naive T cell entry into the peripheral compartment
46. Reaction_46: nCD8 [V_P] => nCD8 [V_C]
   rate = mwa9946f07_e819_454c_a135_d68185226035 * mwab44f31c_9b27_46e5_b7ac_cd565f3cb62f
   Naive T cell exit from the peripheral compartment
47. Reaction_47: nCD8 [V_C] => nCD8 [V_LN]
   rate = mw7beecc60_a37c_48ff_9c15_affc2ee901d0 * mw35d3736e_83c0_43e7_80a2_bde4c5b4e7f5
   Naive T cell entry into the lymph node
48. Reaction_48: nCD8 [V_LN] => nCD8 [V_C]
   rate = mwce631ce2_89a5_42ce_b678_2fb601092fe2 * mw144bc0da_6841_448f_9237_299a89830988
   Naive T cell exit from the lymph node
49. Reaction_49: nCD8 [V_LN] => (nothing)
   rate = mwdc927fa3_698f_4c10_977c_1becf75f836b * mw132af25d_97d4_4091_8134_add5ab94f86f * mwfd237724_b4c1_4acc_904d_f20eee3a1dfe * mw144bc0da_6841_448f_9237_299a89830988
   Naive CD8 T cell activation by mature cDC1 (cross-presentation)
50. Reaction_50: (nothing) => aCD8
   rate = mwdc927fa3_698f_4c10_977c_1becf75f836b * mw132af25d_97d4_4091_8134_add5ab94f86f * mwfd237724_b4c1_4acc_904d_f20eee3a1dfe * mw144bc0da_6841_448f_9237_299a89830988 * mw3bdf5a02_e782_4738_97db_186aa3c4b9bf * mw2bc62762_b6a5_42a2_93af_156412e2e687
   Clonal expansion of activated T cells (mechanistic formulation)
51. Reaction_51: aCD8 => (nothing)
   rate = mwac56bef3_288a_4ed7_b995_fb46c70c2186 / mw0b647176_bb16_41f1_a7bf_a2de24e76dc5 * mw262d18ee_c3b8_4b0f_aec8_43443d45e043
   aCD8 cell proliferation
52. Reaction_52: (nothing) => CD8 [V_LN]
   rate = mwac56bef3_288a_4ed7_b995_fb46c70c2186 / mw0b647176_bb16_41f1_a7bf_a2de24e76dc5 * 2^mw0b647176_bb16_41f1_a7bf_a2de24e76dc5 * mw262d18ee_c3b8_4b0f_aec8_43443d45e043
   aCD8 cell proliferation
53. Reaction_53: CD8 [V_C] => (nothing)
   rate = mwb9ae87c8_692e_46ba_aaaa_f5fd458f1228 * mw61e0aede_336a_42b1_a5eb_162d89295605
   T cell death in the central compartment
54. Reaction_54: CD8 [V_P] => (nothing)
   rate = mwb9ae87c8_692e_46ba_aaaa_f5fd458f1228 * mwec1552df_bfeb_4841_96bf_0e3649ca8ece
   T cell death in the peripheral compartment
55. Reaction_55: CD8 [V_LN] => (nothing)
   rate = mwb9ae87c8_692e_46ba_aaaa_f5fd458f1228 * mw69280085_35d2_4fa1_866a_8a064bb74a2c
   T cell death in the lymph node compartment
56. Reaction_56: CD8 [V_T] => (nothing)
   rate = mwb9ae87c8_692e_46ba_aaaa_f5fd458f1228 * mw8fa360cb_210d_4525_82ca_7f9aed54cfe7
   T cell death in the tumor compartment
57. Reaction_57: (nothing) => CD8 [V_T]
   rate = mw1311766b_b385_43d0_9aff_aa6e9f02c1d2 * mw8fa360cb_210d_4525_82ca_7f9aed54cfe7 * mwfd237724_b4c1_4acc_904d_f20eee3a1dfe * (1 - mw8fa360cb_210d_4525_82ca_7f9aed54cfe7 / (mw9ef94693_7023_4e76_a851_89de2f1e1f24 * mw95489b1c_3189_4a37_8fd8_00886719783b + mwe7f2e53f_c49e_4b2f_b40f_f806f16081e6))
   Tumor-local CD8 proliferation (antigen-gated, carrying-cap)
58. Reaction_58: CD8 [V_T] => CD8_exh
   rate = mw3aac1cb8_c57d_452c_a169_9d663bc0a17b * mw8fa360cb_210d_4525_82ca_7f9aed54cfe7 * mwfd92a8b0_f762_4e3b_9a8a_7367e781ebfb / (mwfd92a8b0_f762_4e3b_9a8a_7367e781ebfb + mwd0cd42b9_76e6_4f9e_9407_664f4fc06588 + mwe7f2e53f_c49e_4b2f_b40f_f806f16081e6) * (1 - mw87e0e90e_47cf_43fd_a85b_b2d8b4ca46a5)
   Baseline T cell exhaustion from chronic antigen exposure (PDL1-indep; gated by 1-H_PD1_C1 to avoid double-counting with route 4 below)
59. Reaction_59: CD8 [V_T] => CD8_exh
   rate = mwb3dd83cd_ad8b_4300_8abc_29e2f2b24bdb * mw8fa360cb_210d_4525_82ca_7f9aed54cfe7 * mw30c4e374_00ca_488f_a3ec_6a5da6b6cdf4 / (mwfd92a8b0_f762_4e3b_9a8a_7367e781ebfb^2 + mw30c4e374_00ca_488f_a3ec_6a5da6b6cdf4)
   T cell clearance upon antigen clearance
60. Reaction_60: CD8 [V_T] => CD8_exh
   rate = mwf226fecf_85cd_42ee_b106_2e4af8621262 * mw8fa360cb_210d_4525_82ca_7f9aed54cfe7 * mwe4593e16_93be_47ce_8d06_cbb81c8f5e0c / (mw8fa360cb_210d_4525_82ca_7f9aed54cfe7 + mwe4593e16_93be_47ce_8d06_cbb81c8f5e0c + mwe7f2e53f_c49e_4b2f_b40f_f806f16081e6) * mw9beec410_8f2f_4388_a50c_0a3d26536e00
   T cell exhaustion from Tregs
61. Reaction_61: CD8 [V_T] => CD8_exh
   rate = mw59240825_5c75_400a_8e01_5e90176b9ced * mw8fa360cb_210d_4525_82ca_7f9aed54cfe7 * mwfd92a8b0_f762_4e3b_9a8a_7367e781ebfb / (mwfd92a8b0_f762_4e3b_9a8a_7367e781ebfb + mw8fa360cb_210d_4525_82ca_7f9aed54cfe7 + mwe7f2e53f_c49e_4b2f_b40f_f806f16081e6) * mw87e0e90e_47cf_43fd_a85b_b2d8b4ca46a5
   T cell exhaustion from cancer (PD-1 mediated)
62. Reaction_62: CD8 [V_T] => CD8_exh
   rate = mwdab8d757_7c4f_48c5_81bc_554d9e9b369f * mw8fa360cb_210d_4525_82ca_7f9aed54cfe7 * mw6968a8d9_7426_4567_ad75_67c0d5699dc2
   T cell exhaustion from ECM
63. Reaction_63: CD8_exh => (nothing)
   rate = mw075fcdb9_fcf6_4efc_81b6_05fc3cb8a307 * mwb7830bad_c545_4422_961a_95358c52d72f
   Death of exhausted CD8 T cells
64. Reaction_64: CD8 [V_C] => CD8 [V_P]
   rate = mwb8ff4338_0f13_4a89_be01_72eaaa06c3ea * mw61e0aede_336a_42b1_a5eb_162d89295605
   T cell transport into the peripheral compartment
65. Reaction_65: CD8 [V_P] => CD8 [V_C]
   rate = mwbf35ba1f_c441_4d55_ae68_ecae7ef83a5e * mwec1552df_bfeb_4841_96bf_0e3649ca8ece
   T cell transport out of the peripheral compartment
66. Reaction_66: CD8 [V_C] => CD8 [V_T]
   rate = mw00d3a19c_2d99_47f5_9255_7897498d976e * mw95489b1c_3189_4a37_8fd8_00886719783b * mw61e0aede_336a_42b1_a5eb_162d89295605 * mwfd92a8b0_f762_4e3b_9a8a_7367e781ebfb^2 / (mwfd92a8b0_f762_4e3b_9a8a_7367e781ebfb^2 + mw30c4e374_00ca_488f_a3ec_6a5da6b6cdf4) * (1 - mwd23a4dfd_26fa_4e61_9ede_b97f4d61b13d)
   T cell transport into the tumor compartment (reduced by CXCL12-mediated exclusion)
67. Reaction_67: CD8 [V_LN] => CD8 [V_C]
   rate = mwa8bac555_0c60_4763_b723_2252c72fe8da * mw69280085_35d2_4fa1_866a_8a064bb74a2c
   T cell transport out of the lymph node compartment
68. Reaction_68: C1 => C_x
   rate = mwce95786a_35ad_4f5f_a9ef_9eb6273c572f * mwab8dadf3_3dfa_44d7_bfb5_2c29aaf064bb * (1 - mw9076660e_2ee3_4ed8_a80d_3f570a0bd5c8)
   Cancer cell killing by T cells
69. Reaction_69: (nothing) => cDC1 [V_T]
   rate = mw1e5b81ef_662e_4d08_b07b_ea1558788f56 * mwf5d754a9_e2bb_47e3_b3d5_e91697e21777 * mw95489b1c_3189_4a37_8fd8_00886719783b * (1 - mwea570b01_6d80_42cc_8b2c_5dd8bb7c7f6e)
   cDC1 recruitment into tumor (ECM-impeded)
70. Reaction_70: cDC1 [V_T] => (nothing)
   rate = mw1e5b81ef_662e_4d08_b07b_ea1558788f56 * mw30106c0b_d801_4f73_92ea_28cb73cf314f
   cDC1 death/turnover in tumor
71. Reaction_71: (nothing) => cDC1 [V_LN]
   rate = mw1e5b81ef_662e_4d08_b07b_ea1558788f56 * (mwe6d28691_4de7_44b8_a1d5_7506c233324c * mw00dbe0c7_fe07_447c_ab7e_af73103d4572 - mwdfbbac25_263b_4a59_a6ce_9bbcc6ea81d0)
   cDC1 recruitment/death in LN
72. Reaction_72: cDC1 [V_T] => mcDC1 [V_T]
   rate = mw3ab0b22f_7ffc_425c_b9cd_29983fa31846 * mw30106c0b_d801_4f73_92ea_28cb73cf314f * (1 - (1 - mwf0e799a9_ef32_421e_8f88_33873d9740c1) * (1 - mwe4e56c7e_f0f7_4637_8660_a0caa1de8e7d)) * (1 - mw9beec410_8f2f_4388_a50c_0a3d26536e00) * (1 - mwd2e415b3_a3d4_411c_8801_3b0b1972cae9)
   cDC1 maturation in tumor (DAMP+IL12 driven, IL10+TGFb inhibited)
73. Reaction_73: mcDC1 [V_T] => mcDC1 [V_LN]
   rate = mw9d9c8caa_4abc_4c40_9166_eb5bcfc1ac34 * mw4fd04c38_214d_4751_9391_ac8e22c68801 * (1 - mwea570b01_6d80_42cc_8b2c_5dd8bb7c7f6e)
   mcDC1 migration to lymph node (ECM-impeded)
74. Reaction_74: mcDC1 [V_LN] => (nothing)
   rate = mwdaef2ef9_2c25_4fd0_807c_4160cbc336e7 * mw132af25d_97d4_4091_8134_add5ab94f86f
   mcDC1 death in lymph node
75. Reaction_75: (nothing) => cDC2 [V_T]
   rate = mw1e5b81ef_662e_4d08_b07b_ea1558788f56 * mwf2d6a63b_4caf_47bf_83ff_a42feebba885 * mw95489b1c_3189_4a37_8fd8_00886719783b * (1 - mwea570b01_6d80_42cc_8b2c_5dd8bb7c7f6e)
   cDC2 recruitment into tumor (ECM-impeded)
76. Reaction_76: cDC2 [V_T] => (nothing)
   rate = mw1e5b81ef_662e_4d08_b07b_ea1558788f56 * mwa5752fa7_1fae_49fe_8eba_f1b77f54dcc9
   cDC2 death/turnover in tumor
77. Reaction_77: (nothing) => cDC2 [V_LN]
   rate = mw1e5b81ef_662e_4d08_b07b_ea1558788f56 * (mw124c7615_0109_4b13_9ef6_634dd7b085b6 * mw00dbe0c7_fe07_447c_ab7e_af73103d4572 - mw7504ffef_9529_4118_824b_5cbeea96938f)
   cDC2 recruitment/death in LN
78. Reaction_78: cDC2 [V_T] => mcDC2 [V_T]
   rate = mw1ba81d86_b5c4_4828_a119_a3517504293d * mwa5752fa7_1fae_49fe_8eba_f1b77f54dcc9 * (1 - (1 - mwf0e799a9_ef32_421e_8f88_33873d9740c1) * (1 - mwe4e56c7e_f0f7_4637_8660_a0caa1de8e7d)) * (1 - mw9beec410_8f2f_4388_a50c_0a3d26536e00) * (1 - mwd2e415b3_a3d4_411c_8801_3b0b1972cae9)
   cDC2 maturation in tumor (DAMP+IL12 driven, IL10+TGFb inhibited)
79. Reaction_79: mcDC2 [V_T] => mcDC2 [V_LN]
   rate = mw9d9c8caa_4abc_4c40_9166_eb5bcfc1ac34 * mw0b220ae1_923b_4dca_a87b_990139231a2d * (1 - mwea570b01_6d80_42cc_8b2c_5dd8bb7c7f6e)
   mcDC2 migration to lymph node (ECM-impeded)
80. Reaction_80: mcDC2 [V_LN] => (nothing)
   rate = mwdaef2ef9_2c25_4fd0_807c_4160cbc336e7 * mw4e2b391b_ca8f_4559_9b1c_cec42037fb87
   mcDC2 death in lymph node
81. Reaction_81: M1 [A_e] => M1 [A_s]
   rate = mw2a3cc839_af15_47a8_8b51_20fa2299f703 * mw99d26f15_c741_48b9_a299_cda3d534e5d0 * mw05be4693_dc85_40d2_838e_541b8368154b - mw764c9318_b8d5_41e5_9422_f9fc78305714 * mw78c0a287_d6cc_4cb8_b255_558fe7cd903f * mw56eb3275_40a3_4273_9539_f83d30940261
   MHC translocation
82. Reaction_82: (nothing) => P0 [V_T]
   rate = mw38f8dbcd_4391_43f3_9d1d_abbd112e6f7a * (mw2f5c4f3f_830b_4664_b572_376437677198 * (mwab73ef0e_13fb_433e_bee8_dae70b4e7829 + mwed1670b5_e3d0_4d75_8865_33707d98798c) * mwab8dadf3_3dfa_44d7_bfb5_2c29aaf064bb + mw2f5c4f3f_830b_4664_b572_376437677198 * mwce95786a_35ad_4f5f_a9ef_9eb6273c572f * mwab8dadf3_3dfa_44d7_bfb5_2c29aaf064bb)
   Antigen deposition from dying cancer cells
83. Reaction_83: P0 [V_T] => (nothing)
   rate = mwc7fca77e_47ef_4385_abbd_2ea8c6ea033a * mwdbb19705_f788_4769_8df1_e605f9118bb9 * mw95489b1c_3189_4a37_8fd8_00886719783b
   Free antigen degradation
84. Reaction_84: P0 [V_T] => (nothing)
   rate = mw59890b4f_a6db_41a5_8432_fd55265654ab * mw26b59f16_cbcd_4aff_a169_3ee02dbd3ed2 * mwdbb19705_f788_4769_8df1_e605f9118bb9 * mw95489b1c_3189_4a37_8fd8_00886719783b
   Antigen uptake by all DC subtypes (cDC1+cDC2)
85. Reaction_85: (nothing) => P0 [V_e]
   rate = mw59890b4f_a6db_41a5_8432_fd55265654ab * mwe7f2e53f_c49e_4b2f_b40f_f806f16081e6 * mwdbb19705_f788_4769_8df1_e605f9118bb9 * mw4e358368_bfba_4e34_82a7_8b481bea445d
   Antigen uptake by mature antigen presenting cells
86. Reaction_86: P0 [V_e] => p0
   rate = mwbdca9d75_4463_4606_9ad6_907597f15a9e * mwede9bb1f_b76b_4ebd_a094_cf5fa610e698 * mw4e358368_bfba_4e34_82a7_8b481bea445d
   Antigen degradation in APC endosomes
87. Reaction_87: p0 => (nothing)
   rate = mw1f88712f_3029_4c30_9dc4_252394f7d188 * mw3c670c76_098b_4f89_84b2_95e11d66a749 * mw4e358368_bfba_4e34_82a7_8b481bea445d
   Epitope degradation in APC endosomes
88. Reaction_88: p0 + M1 [A_e] => M1p0 [A_e]
   rate = mwf7a99237_8864_45f1_a1ff_a985489fc6a1 * mw3c670c76_098b_4f89_84b2_95e11d66a749 * mw99d26f15_c741_48b9_a299_cda3d534e5d0 * mw05be4693_dc85_40d2_838e_541b8368154b
   Antigen-MHC binding in endosome
89. Reaction_89: M1p0 [A_e] => p0 + M1 [A_e]
   rate = mw2126370d_f0f7_476b_953d_708d8d3bbaa3 * mwf7a99237_8864_45f1_a1ff_a985489fc6a1 * mw01461ca2_d28f_4964_8c21_bc155977b656 * mw05be4693_dc85_40d2_838e_541b8368154b
   Antigen-MHC unbinding in endosome
90. Reaction_90: M1p0 [A_s] => M1 [A_s]
   rate = mw2126370d_f0f7_476b_953d_708d8d3bbaa3 * mwf7a99237_8864_45f1_a1ff_a985489fc6a1 * mwa74f1d6e_a913_4663_916b_d7024105123d * mw56eb3275_40a3_4273_9539_f83d30940261
   Antigen-MHC unbinding on APC surface
91. Reaction_91: M1p0 [A_e] => M1p0 [A_s]
   rate = mw2a3cc839_af15_47a8_8b51_20fa2299f703 * mw01461ca2_d28f_4964_8c21_bc155977b656 * mw05be4693_dc85_40d2_838e_541b8368154b
   Antigen-MHC translocation
92. Reaction_92: (nothing) => P1 [V_T]
   rate = mw2bc62762_b6a5_42a2_93af_156412e2e687 * (mw2b0696f7_188f_4a47_aaeb_9b0d2845c070 * (mwab73ef0e_13fb_433e_bee8_dae70b4e7829 + mwed1670b5_e3d0_4d75_8865_33707d98798c) * mwab8dadf3_3dfa_44d7_bfb5_2c29aaf064bb + mw2b0696f7_188f_4a47_aaeb_9b0d2845c070 * mwce95786a_35ad_4f5f_a9ef_9eb6273c572f * mwab8dadf3_3dfa_44d7_bfb5_2c29aaf064bb)
   Antigen deposition from dying cancer cells
93. Reaction_93: P1 [V_T] => (nothing)
   rate = mw14401cf6_1ca2_4c91_b986_e4f4e72ec4b3 * mw77892fa9_5d06_41c5_b826_6e528cf48325 * mw95489b1c_3189_4a37_8fd8_00886719783b
   Free antigen degradation
94. Reaction_94: P1 [V_T] => (nothing)
   rate = mw95a787c1_93ca_411e_baee_50df8acbc0e0 * mw26b59f16_cbcd_4aff_a169_3ee02dbd3ed2 * mw77892fa9_5d06_41c5_b826_6e528cf48325 * mw95489b1c_3189_4a37_8fd8_00886719783b
   Antigen uptake by all DC subtypes (cDC1+cDC2)
95. Reaction_95: (nothing) => P1 [V_e]
   rate = mw95a787c1_93ca_411e_baee_50df8acbc0e0 * mwe7f2e53f_c49e_4b2f_b40f_f806f16081e6 * mw77892fa9_5d06_41c5_b826_6e528cf48325 * mw4e358368_bfba_4e34_82a7_8b481bea445d
   Antigen uptake by mature antigen presenting cells
96. Reaction_96: P1 [V_e] => p1
   rate = mw63101d7f_8d9b_489f_b811_7991b7aae83e * mw1ab5c6ee_80ba_4a14_a9fe_2d54244f0b21 * mw4e358368_bfba_4e34_82a7_8b481bea445d
   Antigen degradation in APC endosomes
97. Reaction_97: p1 => (nothing)
   rate = mw5287d5a5_a9cc_4746_b5df_d031e2251434 * mwc67b6766_da9c_4ce6_8d0c_aad967ddeaaa * mw4e358368_bfba_4e34_82a7_8b481bea445d
   Epitope degradation in APC endosomes
98. Reaction_98: p1 + M1 [A_e] => M1p1 [A_e]
   rate = mw2ee89df4_1613_4c62_ab62_19e497059c0c * mwc67b6766_da9c_4ce6_8d0c_aad967ddeaaa * mw99d26f15_c741_48b9_a299_cda3d534e5d0 * mw05be4693_dc85_40d2_838e_541b8368154b
   Antigen-MHC binding in endosome
99. Reaction_99: M1p1 [A_e] => p1 + M1 [A_e]
   rate = mw9160c9cd_6cc3_43b8_a191_8b5ed84840f4 * mw2ee89df4_1613_4c62_ab62_19e497059c0c * mw54709a0c_af32_4b23_a4fe_32051cfad8dd * mw05be4693_dc85_40d2_838e_541b8368154b
   Antigen-MHC unbinding in endosome
100. Reaction_100: M1p1 [A_s] => M1 [A_s]
   rate = mw9160c9cd_6cc3_43b8_a191_8b5ed84840f4 * mw2ee89df4_1613_4c62_ab62_19e497059c0c * mw894762cc_08a7_49aa_81bc_e8e319793de4 * mw56eb3275_40a3_4273_9539_f83d30940261
   Antigen-MHC unbinding on APC surface
101. Reaction_101: M1p1 [A_e] => M1p1 [A_s]
   rate = mw2a3cc839_af15_47a8_8b51_20fa2299f703 * mw54709a0c_af32_4b23_a4fe_32051cfad8dd * mw05be4693_dc85_40d2_838e_541b8368154b
   Antigen-MHC translocation
102. Reaction_102: aPD1 [V_C] <=> aPD1 [V_P]
   rate = mwca6af4c8_29ce_4210_b204_4eb349b9decf * (mw6eca2607_d857_4484_9c2f_46687de6813e / mw67662b93_c838_47c7_9c90_93f4e13e06cc - mw49d7a67b_5529_4e86_8fc3_d349441f5370 / mw93e1461b_1dc7_4286_9d72_cc43e97a63dc)
   aPD1 diffusive transport to peripheral compartment
103. Reaction_103: aPD1 [V_C] <=> aPD1 [V_T]
   rate = mwf165502d_b400_4675_a7a3_2174eb92b9ff * (mw6eca2607_d857_4484_9c2f_46687de6813e / mw67662b93_c838_47c7_9c90_93f4e13e06cc - mwab10759b_dc7c_4ebb_b839_e3140be2b16a / mwfb1b6988_aee2_4a7c_bd44_17af30b725f2)
   aPD1 diffusive transport to tumor compartment
104. Reaction_104: aPD1 [V_C] <=> aPD1 [V_LN]
   rate = mw931cb0ae_99a0_4138_a3e4_0a4580b37fcd * (mw6eca2607_d857_4484_9c2f_46687de6813e / mw67662b93_c838_47c7_9c90_93f4e13e06cc - mw8a2786b4_b280_4031_b0ab_f3a00bc3e540 / mw60f000cc_08e0_4784_9c16_88c34014d4e7)
   aPD1 diffusive transport to lymph node compartment
105. Reaction_105: aPD1 [V_T] => aPD1 [V_LN]
   rate = mw09b7ee2b_9973_4301_884d_67037b1b6e83 * mw95489b1c_3189_4a37_8fd8_00886719783b * mwab10759b_dc7c_4ebb_b839_e3140be2b16a / mwfb1b6988_aee2_4a7c_bd44_17af30b725f2
   aPD1 convective transport from tumor to lymph node
106. Reaction_106: aPD1 [V_LN] => aPD1 [V_C]
   rate = mw09b7ee2b_9973_4301_884d_67037b1b6e83 * mw95489b1c_3189_4a37_8fd8_00886719783b * mw8a2786b4_b280_4031_b0ab_f3a00bc3e540 / mw60f000cc_08e0_4784_9c16_88c34014d4e7
   aPD1 convective transport from lymph node to central
107. Reaction_107: aPD1 [V_C] => (nothing)
   rate = mwda6ba60e_f263_48be_9d3a_72fd4dd508dc * mw6eca2607_d857_4484_9c2f_46687de6813e
   Drug clearance from central compartment
108. Reaction_108: aPDL1 [V_C] <=> aPDL1 [V_P]
   rate = mwfc975d47_0d7b_49a4_88a6_ff40f525c41e * (mw67e2d568_14dc_40da_b815_86ecf71e7b12 / mwca4c83ba_a3c0_4d8b_9697_1de2225eafea - mwa66e1c29_7347_4999_acf2_49c3d891ff30 / mw9509bd2c_7c1e_4e44_9d8b_9cc68c58194f)
   aPDL1 diffusive transport to peripheral compartment
109. Reaction_109: aPDL1 [V_C] <=> aPDL1 [V_T]
   rate = mwffb24350_6dc9_43ae_80fa_a91c15407693 * (mw67e2d568_14dc_40da_b815_86ecf71e7b12 / mwca4c83ba_a3c0_4d8b_9697_1de2225eafea - mw25d5ea2f_5018_4db2_b23f_0fa14096423b / mw3e878c30_9ecd_444c_aad8_25ef6e02ff9c)
   aPDL1 diffusive transport to tumor compartment
110. Reaction_110: aPDL1 [V_C] <=> aPDL1 [V_LN]
   rate = mwf8496dd5_e3f4_490d_9ebb_5036a4817b0a * (mw67e2d568_14dc_40da_b815_86ecf71e7b12 / mwca4c83ba_a3c0_4d8b_9697_1de2225eafea - mw256ef4dc_dc5f_4a0b_9497_be50a7b92f39 / mwa46e59a1_82f0_4f5e_b432_a8514e7e1681)
   aPDL1 diffusive transport to lymph node compartment
111. Reaction_111: aPDL1 [V_T] => aPDL1 [V_LN]
   rate = mwec349c36_034b_4f23_8b59_2362120f4529 * mw95489b1c_3189_4a37_8fd8_00886719783b * mw25d5ea2f_5018_4db2_b23f_0fa14096423b / mw3e878c30_9ecd_444c_aad8_25ef6e02ff9c
   aPDL1 convective transport from tumor to lymph node
112. Reaction_112: aPDL1 [V_LN] => aPDL1 [V_C]
   rate = mwec349c36_034b_4f23_8b59_2362120f4529 * mw95489b1c_3189_4a37_8fd8_00886719783b * mw256ef4dc_dc5f_4a0b_9497_be50a7b92f39 / mwa46e59a1_82f0_4f5e_b432_a8514e7e1681
   aPDL1 convective transport from lymph node to central
113. Reaction_113: aPDL1 [V_C] => (nothing)
   rate = mw84d3db2a_99b8_4887_bbe5_430918368c58 * mw67e2d568_14dc_40da_b815_86ecf71e7b12
   Drug clearance from central compartment
114. Reaction_114: aPDL1 [V_C] => (nothing)
   rate = mwf5abea5c_d883_4fe8_9b7e_36a822d0c147 * mw67e2d568_14dc_40da_b815_86ecf71e7b12 / (mw67e2d568_14dc_40da_b815_86ecf71e7b12 + mw6d6ec2ce_6cce_4b93_8137_571a6171d9d9)
   Nonlinear clearance of aPDL1 from central compartment
115. Reaction_115: aCTLA4 [V_C] <=> aCTLA4 [V_P]
   rate = mw6074a1fe_dfb7_4607_a84f_5ac774c99907 * (mw27060d4b_6ecc_42e7_8e9e_a476a2b1c32b / mw9e5fe9cb_4f60_4b2f_b5e3_0414d57efaf2 - mw4c0b74f9_2672_4ece_bdbc_fc55c377bd3f / mwc38cffac_dbe2_42f1_a59d_e76b9c6b4c1a)
   aCTLA4 diffusive transport to peripheral compartment
116. Reaction_116: aCTLA4 [V_C] <=> aCTLA4 [V_T]
   rate = mw0d28a8ac_365b_4503_88d8_2181ff324b39 * (mw27060d4b_6ecc_42e7_8e9e_a476a2b1c32b / mw9e5fe9cb_4f60_4b2f_b5e3_0414d57efaf2 - mw95ec6481_b2fd_4126_905f_4006f2b98c64 / mw6c6e1ff2_bd0b_4901_a2f5_129367f531b6)
   aCTLA4 diffusive transport to tumor compartment
117. Reaction_117: aCTLA4 [V_C] <=> aCTLA4 [V_LN]
   rate = mw593bc1c0_47c4_4501_a709_626296441893 * (mw27060d4b_6ecc_42e7_8e9e_a476a2b1c32b / mw9e5fe9cb_4f60_4b2f_b5e3_0414d57efaf2 - mw3e8f5784_f979_40ac_b89b_c2b37c02ff08 / mw9c17f4e1_b358_43ef_917d_476b186087f2)
   aCTLA4 diffusive transport to lymph node compartment
118. Reaction_118: aCTLA4 [V_T] => aCTLA4 [V_LN]
   rate = mw92f315bc_8c4e_4af8_9f2a_b69fa288307b * mw95489b1c_3189_4a37_8fd8_00886719783b * mw95ec6481_b2fd_4126_905f_4006f2b98c64 / mw6c6e1ff2_bd0b_4901_a2f5_129367f531b6
   aCTLA4 convective transport from tumor to lymph node
119. Reaction_119: aCTLA4 [V_LN] => aCTLA4 [V_C]
   rate = mw92f315bc_8c4e_4af8_9f2a_b69fa288307b * mw95489b1c_3189_4a37_8fd8_00886719783b * mw3e8f5784_f979_40ac_b89b_c2b37c02ff08 / mw9c17f4e1_b358_43ef_917d_476b186087f2
   aCTLA4 convective transport from lymph node to central
120. Reaction_120: aCTLA4 [V_C] => (nothing)
   rate = mw8d6b4c26_585e_4ef3_8f37_df42ba6c28b0 * mw27060d4b_6ecc_42e7_8e9e_a476a2b1c32b
   Drug clearance from central compartment
121. Reaction_121: (nothing) => PDL1 [syn_CD8_C1]
   rate = mw98d86c8f_d4b7_475e_ba9e_6e6e7d3efa89 * mw9e9e7196_55ee_4ced_8167_c8c816cb8a7d / (mw9e9e7196_55ee_4ced_8167_c8c816cb8a7d + mw505b0f0f_465c_4792_94e6_e1731581866e) * (1 - mwaff7a310_133f_429a_93ad_d2875304f10a / (mwef8f7664_fd65_43b1_b5f9_9b93fac49f9e * mw2511c220_5b44_4c85_8446_60363da667cd / mw5fd4b479_f11d_4625_b333_88c65590c37f))
   Translocation of PDL1 between cell surface and cytoplasm
122. Reaction_122: (nothing) => PDL2 [syn_CD8_C1]
   rate = mw98d86c8f_d4b7_475e_ba9e_6e6e7d3efa89 * mw17dbe157_bbf1_450e_806d_2e85c93b17e8 * mw9e9e7196_55ee_4ced_8167_c8c816cb8a7d / (mw9e9e7196_55ee_4ced_8167_c8c816cb8a7d + mw505b0f0f_465c_4792_94e6_e1731581866e) * (1 - mweb819545_102d_4d4b_aad1_53247cc4b557 / (mwef8f7664_fd65_43b1_b5f9_9b93fac49f9e * mw2511c220_5b44_4c85_8446_60363da667cd / mw5fd4b479_f11d_4625_b333_88c65590c37f * mw17dbe157_bbf1_450e_806d_2e85c93b17e8))
   Translocation of PDL2 between cell surface and cytoplasm
123. Reaction_123: (nothing) => PDL1 [syn_CD8_C1]
   rate = mw6998a124_a7f5_471b_9773_b7d2b567cfee * (mwef8f7664_fd65_43b1_b5f9_9b93fac49f9e / mw5fd4b479_f11d_4625_b333_88c65590c37f - mwaff7a310_133f_429a_93ad_d2875304f10a) * mwbcc97a1f_246e_4ca0_825c_73f0fc94e9f3
   Translocation of PDL1 between cell surface and cytoplasm
124. Reaction_124: (nothing) => PDL2 [syn_CD8_C1]
   rate = mw6998a124_a7f5_471b_9773_b7d2b567cfee * (mwef8f7664_fd65_43b1_b5f9_9b93fac49f9e / mw5fd4b479_f11d_4625_b333_88c65590c37f * mw17dbe157_bbf1_450e_806d_2e85c93b17e8 - mweb819545_102d_4d4b_aad1_53247cc4b557) * mwbcc97a1f_246e_4ca0_825c_73f0fc94e9f3
   Translocation of PDL2 between cell surface and cytoplasm
125. Reaction_125: PD1 [syn_CD8_C1] + PDL1 [syn_CD8_C1] <=> PD1_PDL1 [syn_CD8_C1]
   rate = (mw06fafc83_6a59_40b6_b7e1_7c504eb9b0fa * mwa2683694_e97c_4d9f_98dc_6734ecd4af74 * mwd0c2a24e_4ffe_43e3_a198_df14ad6b8551 - mwfd2df7c5_2933_436b_9d17_0ca798f9db3b * mwbff967e1_0e06_4010_9cd5_3494aa62ec04) * mwbcc97a1f_246e_4ca0_825c_73f0fc94e9f3
   binding and unbinding of PD1 PDL1 in synapse
126. Reaction_126: PD1 [syn_CD8_C1] + PDL2 [syn_CD8_C1] <=> PD1_PDL2 [syn_CD8_C1]
   rate = (mw5360fbcc_ff7f_40b9_96fc_570e1a3fc71b * mwa2683694_e97c_4d9f_98dc_6734ecd4af74 * mwa72eb1cc_b8b5_45eb_8e2f_673c808204e7 - mw1cc04b50_1ba0_424c_9f96_c495fe725f71 * mwafc85348_c7d8_4bb9_9e69_9989ead983a5) * mwbcc97a1f_246e_4ca0_825c_73f0fc94e9f3
   binding and unbinding of PD1 PDL2 in synapse
127. Reaction_127: PD1 [syn_CD8_C1] <=> PD1_aPD1 [syn_CD8_C1]
   rate = (2 * mw2fd92011_08f9_4cc7_9753_78bcbd6bca4d * mwa2683694_e97c_4d9f_98dc_6734ecd4af74 * mwab10759b_dc7c_4ebb_b839_e3140be2b16a / mwfb1b6988_aee2_4a7c_bd44_17af30b725f2 - mw0763e015_9c45_42a3_a061_050a3ea0c41b * mw8061caa6_3b1b_43e5_8d07_fc8a220e82d1) * mwbcc97a1f_246e_4ca0_825c_73f0fc94e9f3
   binding and unbinding of PD1 to aPD1 on CD8 surface in synapse
128. Reaction_128: PD1_aPD1 [syn_CD8_C1] + PD1 [syn_CD8_C1] <=> PD1_aPD1_PD1 [syn_CD8_C1]
   rate = (mw958b1880_0e30_4270_a7bb_3e97a11b54ee * mw2fd92011_08f9_4cc7_9753_78bcbd6bca4d * mwa2683694_e97c_4d9f_98dc_6734ecd4af74 * mw8061caa6_3b1b_43e5_8d07_fc8a220e82d1 - 2 * mw0763e015_9c45_42a3_a061_050a3ea0c41b * mw99e3ce77_6a77_448c_aa5a_7b118d7f5b7b) * mwbcc97a1f_246e_4ca0_825c_73f0fc94e9f3
   binding and unbinding of PD1 to PD1-aPD1 on CD8 surface in synapse
129. Reaction_129: PDL1 [syn_CD8_C1] <=> PDL1_aPDL1 [syn_CD8_C1]
   rate = (2 * mwd3b24591_fd3a_4127_8192_20f7f9f4eb8d * mwd0c2a24e_4ffe_43e3_a198_df14ad6b8551 * mw25d5ea2f_5018_4db2_b23f_0fa14096423b / mw3e878c30_9ecd_444c_aad8_25ef6e02ff9c - mw6150b9d2_8a23_4504_ae4a_6ee39493a64c * mw1096e8e8_29f7_40a2_ae6f_f909f5295871) * mwbcc97a1f_246e_4ca0_825c_73f0fc94e9f3
   binding and unbinding of PDL1 to aPDL1 on C1 surface in synapse
130. Reaction_130: PDL1_aPDL1 [syn_CD8_C1] + PDL1 [syn_CD8_C1] <=> PDL1_aPDL1_PDL1 [syn_CD8_C1]
   rate = (mw07184e39_405f_4bf2_b781_daf15ba12dcc * mwd3b24591_fd3a_4127_8192_20f7f9f4eb8d * mwd0c2a24e_4ffe_43e3_a198_df14ad6b8551 * mw1096e8e8_29f7_40a2_ae6f_f909f5295871 - 2 * mw6150b9d2_8a23_4504_ae4a_6ee39493a64c * mw5db55058_92d8_416d_ad9f_e9696581f90d) * mwbcc97a1f_246e_4ca0_825c_73f0fc94e9f3
   binding and unbinding of PDL1 to PDL1-aPDL1 on C1 surface in synapse
131. Reaction_131: CD28 [syn_CD8_C1] + CD80 [syn_CD8_C1] <=> CD28_CD80 [syn_CD8_C1]
   rate = (2 * mw4eb8fc90_4fd5_4f0a_b4d2_bba59e18689f * mw34901db4_0557_4487_9e6c_5194bd869caa * mw11d94059_617f_47ec_adc4_54f535e43e25 - mw13411da0_dac2_47dd_b381_19ba231872d7 * mwed6b78f9_9368_4dda_922b_56e020a1c819) * mwbcc97a1f_246e_4ca0_825c_73f0fc94e9f3
   binding and unbinding of CD28 and CD80 in synapse
132. Reaction_132: CD28_CD80 [syn_CD8_C1] + CD28 [syn_CD8_C1] <=> CD28_CD80_CD28 [syn_CD8_C1]
   rate = (mw4eb8fc90_4fd5_4f0a_b4d2_bba59e18689f * mw34901db4_0557_4487_9e6c_5194bd869caa * mwed6b78f9_9368_4dda_922b_56e020a1c819 - 2 * mw13411da0_dac2_47dd_b381_19ba231872d7 * mw5e3f4c22_422c_4997_98cc_6b90e324d188) * mwbcc97a1f_246e_4ca0_825c_73f0fc94e9f3
   binding and unbinding of CD28-CD80 and CD28 in synapse
133. Reaction_133: CD28 [syn_CD8_C1] + CD86 [syn_CD8_C1] <=> CD28_CD86 [syn_CD8_C1]
   rate = (mwfaed64ae_8033_4807_9d43_7b4deae1c855 * mw34901db4_0557_4487_9e6c_5194bd869caa * mw3dd9fae8_a65e_4498_80e1_906b69af7916 - mw9f105ec2_ee4f_4087_9d3f_f3d3bd0b0ec6 * mw033665b8_e01b_4243_b0f4_8e9412261173) * mwbcc97a1f_246e_4ca0_825c_73f0fc94e9f3
   binding and unbinding of CD28 and CD86 in synapse
134. Reaction_134: CTLA4 [syn_CD8_C1] + CD80 [syn_CD8_C1] <=> CD80_CTLA4 [syn_CD8_C1]
   rate = (4 * mw66f78aaf_a304_463d_b9de_bf94c08b73ae * mw11a18877_08b6_4fb2_823c_eb49cf7e5595 * mw11d94059_617f_47ec_adc4_54f535e43e25 - mw1d623be4_d659_4986_8d9e_5e284fa9205d * mw82a69892_e674_48d5_9f01_57d1e5b8d502) * mwbcc97a1f_246e_4ca0_825c_73f0fc94e9f3
   binding and unbinding of CTLA4 and CD80 in synapse
135. Reaction_135: CTLA4 [syn_CD8_C1] + CD80_CTLA4 [syn_CD8_C1] <=> CTLA4_CD80_CTLA4 [syn_CD8_C1]
   rate = (2 * mw66f78aaf_a304_463d_b9de_bf94c08b73ae * mw11a18877_08b6_4fb2_823c_eb49cf7e5595 * mw82a69892_e674_48d5_9f01_57d1e5b8d502 - 2 * mw1d623be4_d659_4986_8d9e_5e284fa9205d * mw760d1471_b346_42e7_8826_7185d6f09dca) * mwbcc97a1f_246e_4ca0_825c_73f0fc94e9f3
   binding and unbinding of CTLA4 and CD80-CTLA4 in synapse
136. Reaction_136: CD80 [syn_CD8_C1] + CTLA4_CD80_CTLA4 [syn_CD8_C1] <=> CD80_CTLA4_CD80_CTLA4 [syn_CD8_C1]
   rate = (4 * mw66f78aaf_a304_463d_b9de_bf94c08b73ae * mw11d94059_617f_47ec_adc4_54f535e43e25 * mw760d1471_b346_42e7_8826_7185d6f09dca - mw1d623be4_d659_4986_8d9e_5e284fa9205d * mw7fdad688_6f6d_43da_a6c4_b20d8865924b) * mwbcc97a1f_246e_4ca0_825c_73f0fc94e9f3
   binding and unbinding of CD80 and CTLA4-CD80-CTLA4 in synapse
137. Reaction_137: CD80_CTLA4 [syn_CD8_C1] + CD80 [syn_CD8_C1] <=> CD80_CTLA4_CD80 [syn_CD8_C1]
   rate = (2 * mw66f78aaf_a304_463d_b9de_bf94c08b73ae * mw82a69892_e674_48d5_9f01_57d1e5b8d502 * mw11d94059_617f_47ec_adc4_54f535e43e25 - 2 * mw1d623be4_d659_4986_8d9e_5e284fa9205d * mwf55139ac_d814_4174_9c1a_382b339c2c62) * mwbcc97a1f_246e_4ca0_825c_73f0fc94e9f3
   binding and unbinding of CD80-CTLA4 and CD80 in synapse
138. Reaction_138: CTLA4 [syn_CD8_C1] + CD80_CTLA4_CD80 [syn_CD8_C1] <=> CD80_CTLA4_CD80_CTLA4 [syn_CD8_C1]
   rate = (4 * mw66f78aaf_a304_463d_b9de_bf94c08b73ae * mw11a18877_08b6_4fb2_823c_eb49cf7e5595 * mwf55139ac_d814_4174_9c1a_382b339c2c62 - mw1d623be4_d659_4986_8d9e_5e284fa9205d * mw7fdad688_6f6d_43da_a6c4_b20d8865924b) * mwbcc97a1f_246e_4ca0_825c_73f0fc94e9f3
   binding and unbinding of CTLA4 and CD80-CTLA4-CD80 in synapse
139. Reaction_139: CTLA4 [syn_CD8_C1] + CD86 [syn_CD8_C1] <=> CD86_CTLA4 [syn_CD8_C1]
   rate = (2 * mwafc5740a_cdf3_4106_8df9_22d0d242f52b * mw11a18877_08b6_4fb2_823c_eb49cf7e5595 * mw3dd9fae8_a65e_4498_80e1_906b69af7916 - mw5df6b611_64ab_4996_99b6_1c055e35f0a6 * mwa0cdf4ca_3801_44aa_b046_036240ca755f) * mwbcc97a1f_246e_4ca0_825c_73f0fc94e9f3
   binding and unbinding of CTLA4 and CD86 in synapse
140. Reaction_140: CD86_CTLA4 [syn_CD8_C1] + CD86 [syn_CD8_C1] <=> CD86_CTLA4_CD86 [syn_CD8_C1]
   rate = (mwafc5740a_cdf3_4106_8df9_22d0d242f52b * mwa0cdf4ca_3801_44aa_b046_036240ca755f * mw3dd9fae8_a65e_4498_80e1_906b69af7916 - 2 * mw5df6b611_64ab_4996_99b6_1c055e35f0a6 * mweb92825a_dd17_4a7e_9750_75a3d112d254) * mwbcc97a1f_246e_4ca0_825c_73f0fc94e9f3
   binding and unbinding of CD86-CTLA4 and CD86 in synapse
141. Reaction_141: CTLA4 [syn_CD8_C1] <=> CTLA4_aCTLA4 [syn_CD8_C1]
   rate = (4 * mwd2fd5d33_eef9_4436_b7c4_d89854d02d63 * mw11a18877_08b6_4fb2_823c_eb49cf7e5595 * mw95ec6481_b2fd_4126_905f_4006f2b98c64 / mw6c6e1ff2_bd0b_4901_a2f5_129367f531b6 - mw5f2ce9ff_4a48_4be2_830f_66dd8a7396a9 * mw1f07089e_0e0b_4169_92ac_9e548298b487) * mwbcc97a1f_246e_4ca0_825c_73f0fc94e9f3
   binding and unbinding of CTLA4 to aCTLA4 on CD8 surface in synapse
142. Reaction_142: CTLA4_aCTLA4 [syn_CD8_C1] + CTLA4 [syn_CD8_C1] <=> CTLA4_aCTLA4_CTLA4 [syn_CD8_C1]
   rate = (2 * mwbd5f6f7a_c13c_43c7_9cc2_b34e503acc07 * mwd2fd5d33_eef9_4436_b7c4_d89854d02d63 * mw11a18877_08b6_4fb2_823c_eb49cf7e5595 * mw1f07089e_0e0b_4169_92ac_9e548298b487 - 2 * mw5f2ce9ff_4a48_4be2_830f_66dd8a7396a9 * mwa88afd7c_40c1_4bd6_bb52_2cf80e0b2da9) * mwbcc97a1f_246e_4ca0_825c_73f0fc94e9f3
   binding and unbinding of CTLA4 to aCTLA4 on CD8 surface in synapse
143. Reaction_143: CD80m [syn_CD8_C1] + CD80m [syn_CD8_C1] <=> CD80 [syn_CD8_C1]
   rate = (mwc9e9d436_e4af_4420_93b2_aaf43f7b68e3 * mw4518bf6a_d59b_4edb_bf84_6bbfc7c1c8d0 * mw4518bf6a_d59b_4edb_bf84_6bbfc7c1c8d0 - mw0225147c_f796_4701_97f3_bd4f4e8bdb4e * mw11d94059_617f_47ec_adc4_54f535e43e25) * mwbcc97a1f_246e_4ca0_825c_73f0fc94e9f3
   self-association and dissociation of CD80 monomers in synapse
144. Reaction_144: CD80m [syn_CD8_C1] + PDL1 [syn_CD8_C1] <=> PDL1_CD80 [syn_CD8_C1]
   rate = (mwe0829d6f_80b7_4b70_a855_e978089210a8 * mw4518bf6a_d59b_4edb_bf84_6bbfc7c1c8d0 * mwd0c2a24e_4ffe_43e3_a198_df14ad6b8551 - mw8282c5ab_c950_4860_bf7c_4c8e26364afc * mw0f2b5636_a526_43f5_ac65_6e5e6cad92db) * mwbcc97a1f_246e_4ca0_825c_73f0fc94e9f3
   binding and unbinding of CD80 and PDL1 in synapse
145. Reaction_145: PDL1_CD80 [syn_CD8_C1] + CD28 [syn_CD8_C1] <=> PDL1_CD80_CD28 [syn_CD8_C1]
   rate = (mw4eb8fc90_4fd5_4f0a_b4d2_bba59e18689f * mw0f2b5636_a526_43f5_ac65_6e5e6cad92db * mw34901db4_0557_4487_9e6c_5194bd869caa - mw13411da0_dac2_47dd_b381_19ba231872d7 * mw27f92b02_13b8_48a1_ae40_e2fab712c302) * mwbcc97a1f_246e_4ca0_825c_73f0fc94e9f3
   binding and unbinding of PDL1-CD80 and CD28 in synapse